Possible Homo sapiens genes, matched automatically to the figure's text: NOTCH4, MFAP5, NOTCH1, BHLHE22, NOTCH3, SRC, RBPJ, NOTCH2

Caption: SFK regulation of the Notch signaling pathway. Proposed mechanism of the regulation of Notch signaling by Src family kinases (SFKs). Integrin-induced SFK activity serves to phosphorylate the Notch intracellular domain. This phosphorylation leads to decreased recruitment of MAML to the Notch transcriptional complex and subsequent reduction in target gene transcription. Phosphorylation of the Notch intracellular domain may lead to reduced half-life of the protein.
Paper: Src kinase phosphorylates Notch1 to inhibit MAML binding. Bryce LaFoya, et al. Sci Rep. 2018;8:15515. PMC6195628, Figure 7
Pathway figure: SFK regulation of the Notch signaling pathway
